Caption: Impact of BS on the sugar metabolic pathway and TCA cycle. Log2FC (BS/C) values of DEG are presented at 30, 44, 51, 58, 65 and 72 DAA with series of boxes from left to right. Blue and red boxes indicate down- or up-regulation of the considered gene, respectively. Bold margins identify significant differences (P < 0.05) between control and berry shrivel samples
Paper: Transcriptomics of the grape berry shrivel ripening disorder. Stefania Savoi, et al. Plant Mol Biol. 2019;100(3):285-301. PMC6542784, F5
Pathway figure: Impact of BS on the sugar metabolic pathway and TCA cycle
